Plant Extracts (part 4 of 21)
Homo sapiens, Comparative Toxicogenomics Database, MeSH D010936

- [Plant Extracts co-treated with Resveratrol] results in decreased expression of CELP mRNA (PMID 23557933)
- [Plant Extracts co-treated with Resveratrol] results in decreased expression of CELSR3 mRNA (PMID 23557933)
- [Plant Extracts co-treated with Resveratrol] results in decreased expression of CEMIP mRNA (PMID 23557933)
- [Plant Extracts co-treated with Resveratrol] results in decreased expression of CEND1 mRNA (PMID 23557933)
- [Plant Extracts co-treated with Resveratrol] results in increased expression of CENPE mRNA (PMID 23557933)
- [Plant Extracts co-treated with Resveratrol] results in increased expression of CENPN mRNA (PMID 23557933)
- [Plant Extracts co-treated with Resveratrol] results in increased expression of CENPO mRNA (PMID 23557933)
- Plant Extracts affects the reaction [Lipopolysaccharides affects the expression of CENPU mRNA] (PMID 28070326)
- [Plant Extracts co-treated with Resveratrol] results in increased expression of CEP120 mRNA (PMID 23557933)
- [Plant Extracts co-treated with Resveratrol] results in increased expression of CEP128 mRNA (PMID 23557933)
- [Plant Extracts co-treated with Resveratrol] results in increased expression of CEP135 mRNA (PMID 23557933)
- [Plant Extracts co-treated with Resveratrol] results in increased expression of CEP162 mRNA (PMID 23557933)
- [Plant Extracts co-treated with Resveratrol] results in increased expression of CEP20 mRNA (PMID 23557933)
- [Plant Extracts co-treated with Resveratrol] results in increased expression of CEP290 mRNA (PMID 23557933)
- [Plant Extracts co-treated with Resveratrol] results in increased expression of CEP295 mRNA (PMID 23557933)
- [Plant Extracts co-treated with Resveratrol] results in increased expression of CEP350 mRNA (PMID 23557933)
- [Plant Extracts co-treated with Resveratrol] results in increased expression of CEP43 mRNA (PMID 23557933)
- [Plant Extracts co-treated with Resveratrol] results in increased expression of CEP83 mRNA (PMID 23557933)
- [Plant Extracts co-treated with Resveratrol] results in increased expression of CEP85 mRNA (PMID 23557933)
- [Plant Extracts co-treated with Resveratrol] results in increased expression of CEP85L mRNA (PMID 23557933)
- [Plant Extracts co-treated with Resveratrol] results in increased expression of CEP95 mRNA (PMID 23557933)
- [Plant Extracts co-treated with Resveratrol] results in increased expression of CERK mRNA (PMID 23557933)
- [Plant Extracts co-treated with Resveratrol] results in increased expression of CERS5 mRNA (PMID 23557933)
- [Plant Extracts co-treated with Resveratrol] results in increased expression of CERT1 mRNA (PMID 23557933)
- [Plant Extracts results in decreased activity of CES1 protein] which results in decreased metabolism of Oseltamivir (PMID 37716419)
- [Plant Extracts co-treated with Resveratrol] results in decreased expression of CES3 mRNA (PMID 23557933)
- [Plant Extracts co-treated with Resveratrol] results in decreased expression of CFAP107 mRNA (PMID 23557933)
- [Plant Extracts co-treated with Resveratrol] results in decreased expression of CFAP276 mRNA (PMID 23557933)
- [Plant Extracts co-treated with Resveratrol] results in decreased expression of CFAP410 mRNA (PMID 23557933)
- [Plant Extracts co-treated with Resveratrol] results in increased expression of CFAP44 mRNA (PMID 23557933)
- [Plant Extracts co-treated with Resveratrol] results in decreased expression of CFAP57 mRNA (PMID 23557933)
- Plant Extracts inhibits the reaction [Oxygen deficiency results in increased expression of CFLAR mRNA] (PMID 23452621)
- [Plant Extracts co-treated with Resveratrol] results in decreased expression of CFTR mRNA (PMID 23557933)
- [Plant Extracts co-treated with Resveratrol] results in decreased expression of CGA mRNA (PMID 23557933)
- [Plant Extracts co-treated with Resveratrol] results in increased expression of CGAS mRNA (PMID 23557933)
- [Plant Extracts co-treated with Resveratrol] results in decreased expression of CGB1 mRNA (PMID 23557933)
- [Plant Extracts co-treated with Resveratrol] results in decreased expression of CGB2 mRNA (PMID 23557933)
- [Plant Extracts co-treated with Resveratrol] results in decreased expression of CGB3 mRNA (PMID 23557933)
- [Plant Extracts co-treated with Resveratrol] results in decreased expression of CGB5 mRNA (PMID 23557933)
- [Plant Extracts co-treated with Resveratrol] results in increased expression of CGGBP1 mRNA (PMID 23557933)
- [Plant Extracts co-treated with Resveratrol] results in decreased expression of CHADL mRNA (PMID 23557933)
- [Plant Extracts co-treated with Resveratrol] results in decreased expression of CHAT mRNA (PMID 23557933)
- [Plant Extracts co-treated with Resveratrol] results in increased expression of CHCHD1 mRNA (PMID 23557933)
- [Plant Extracts co-treated with Resveratrol] results in decreased expression of CHCHD10 mRNA (PMID 23557933)
- [Plant Extracts co-treated with Resveratrol] results in increased expression of CHCHD7 mRNA (PMID 23557933)
- [Plant Extracts co-treated with Resveratrol] results in decreased expression of CHCT1 mRNA (PMID 23557933)
- [Plant Extracts co-treated with Resveratrol] results in increased expression of CHD1 mRNA (PMID 23557933)
- [Plant Extracts co-treated with Resveratrol] results in increased expression of CHD1L mRNA (PMID 23557933)
- [Plant Extracts co-treated with Resveratrol] results in increased expression of CHFR mRNA (PMID 23557933)
- [Plant Extracts co-treated with Resveratrol] results in increased expression of CHML mRNA (PMID 23557933)
- [Plant Extracts co-treated with Resveratrol] results in decreased expression of CHMP4A mRNA (PMID 23557933)
- [Plant Extracts co-treated with Resveratrol] results in increased expression of CHMP5 mRNA (PMID 23557933)
- [Plant Extracts co-treated with Resveratrol] results in increased expression of CHORDC1 mRNA (PMID 23557933)
- [Plant Extracts co-treated with Resveratrol] results in decreased expression of CHPF mRNA (PMID 23557933)
- [Plant Extracts co-treated with Resveratrol] results in decreased expression of CHRDL2 mRNA (PMID 23557933)
- [Plant Extracts co-treated with Resveratrol] results in decreased expression of CHRM4 mRNA (PMID 23557933)
- [Plant Extracts co-treated with Resveratrol] results in decreased expression of CHRNA3 mRNA (PMID 23557933)
- [Plant Extracts co-treated with Resveratrol] results in decreased expression of CHRNA4 mRNA (PMID 23557933)
- [Plant Extracts co-treated with Resveratrol] results in decreased expression of CHRNA7 mRNA (PMID 23557933)
- [Plant Extracts co-treated with Resveratrol] results in decreased expression of CHRNB1 mRNA (PMID 23557933)
- [Plant Extracts co-treated with Resveratrol] results in decreased expression of CHRNB3 mRNA (PMID 23557933)
- [Plant Extracts co-treated with Resveratrol] results in decreased expression of CHRND mRNA (PMID 23557933)
- [Plant Extracts co-treated with Resveratrol] results in decreased expression of CHRNG mRNA (PMID 23557933)
- [Plant Extracts co-treated with Resveratrol] results in decreased expression of CHST14 mRNA (PMID 23557933)
- [Plant Extracts co-treated with Resveratrol] results in decreased expression of CHST4 mRNA (PMID 23557933)
- [Plant Extracts co-treated with Resveratrol] results in decreased expression of CHST6 mRNA (PMID 23557933)
- [Plant Extracts co-treated with Resveratrol] results in decreased expression of CHTF18 mRNA (PMID 23557933)
- [Plant Extracts co-treated with Resveratrol] results in increased expression of CHTOP mRNA (PMID 23557933)
- [Plant Extracts co-treated with Resveratrol] results in increased expression of CHUK mRNA (PMID 23557933)
- [Plant Extracts co-treated with Resveratrol] results in decreased expression of CIBAR2 mRNA (PMID 23557933)
- [Plant Extracts co-treated with Resveratrol] results in decreased expression of CIC mRNA (PMID 23557933)
- [Plant Extracts co-treated with Resveratrol] results in decreased expression of CILP mRNA (PMID 23557933)
- [Plant Extracts co-treated with Resveratrol] results in decreased expression of CILP2 mRNA (PMID 23557933)
- [Plant Extracts co-treated with Resveratrol] results in decreased expression of CIMAP1C mRNA (PMID 23557933)
- [Plant Extracts co-treated with Resveratrol] results in decreased expression of CIMAP1D mRNA (PMID 23557933)
- [Plant Extracts co-treated with Resveratrol] results in decreased expression of CIMIP2A mRNA (PMID 23557933)
- [Plant Extracts co-treated with Resveratrol] results in increased expression of CIP2A mRNA (PMID 23557933)
- [Plant Extracts co-treated with Resveratrol] results in increased expression of CIPC mRNA (PMID 23557933)
- [Plant Extracts co-treated with Resveratrol] results in increased expression of CIR mRNA (PMID 23557933)
- [Plant Extracts co-treated with Resveratrol] results in decreased expression of CITED1 mRNA (PMID 23557933)
- [Plant Extracts co-treated with Resveratrol] results in increased expression of CKAP2 mRNA (PMID 23557933)
- [Plant Extracts co-treated with Resveratrol] results in increased expression of CKAP5 mRNA (PMID 23557933)
- [Plant Extracts co-treated with Resveratrol] results in decreased expression of CKMT1A mRNA (PMID 23557933)
- [Plant Extracts co-treated with Resveratrol] results in decreased expression of CKMT2 mRNA (PMID 23557933)
- [Plant Extracts co-treated with Resveratrol] results in decreased expression of CKS1B mRNA (PMID 23557933)
- [Plant Extracts co-treated with Resveratrol] results in increased expression of CLASP2 mRNA (PMID 23557933)
- [Plant Extracts co-treated with Resveratrol] results in decreased expression of CLCA3P mRNA (PMID 23557933)
- [Plant Extracts co-treated with Resveratrol] results in increased expression of CLCC1 mRNA (PMID 23557933)
- [Plant Extracts co-treated with Resveratrol] results in decreased expression of CLCF1 mRNA (PMID 23557933)
- [Plant Extracts co-treated with Resveratrol] results in increased expression of CLCN5 mRNA (PMID 23557933)
- [Plant Extracts co-treated with Resveratrol] results in decreased expression of CLCNKB mRNA (PMID 23557933)
- [Plant Extracts co-treated with Resveratrol] results in decreased expression of CLDN11 mRNA (PMID 23557933)
- [Plant Extracts co-treated with Resveratrol] results in decreased expression of CLDN15 mRNA (PMID 23557933)
- [Plant Extracts co-treated with Resveratrol] results in decreased expression of CLDN19 mRNA (PMID 23557933)
- [Plant Extracts co-treated with Resveratrol] results in decreased expression of CLDN23 mRNA (PMID 23557933)
- Plant Extracts inhibits the reaction [Ethanol results in decreased expression of and affects the localization of CLDN4 protein] (PMID 28412402)
- [Plant Extracts co-treated with Resveratrol] results in increased expression of CLDND1 mRNA (PMID 23557933)
- [Plant Extracts co-treated with Resveratrol] results in decreased expression of CLEC11A mRNA (PMID 23557933)
- [Plant Extracts co-treated with Resveratrol] results in decreased expression of CLEC3B mRNA (PMID 23557933)
- [Plant Extracts co-treated with Resveratrol] results in decreased expression of CLIP3 mRNA (PMID 23557933)
- [Plant Extracts co-treated with Resveratrol] results in increased expression of CLIP4 mRNA (PMID 23557933)
- [Plant Extracts co-treated with Resveratrol] results in increased expression of CLK2 mRNA (PMID 23557933)
- [Plant Extracts co-treated with Resveratrol] results in increased expression of CLK4 mRNA (PMID 23557933)
- [Plant Extracts co-treated with Resveratrol] results in decreased expression of CLPSL2 mRNA (PMID 23557933)
- [Plant Extracts co-treated with Resveratrol] results in increased expression of CLPX mRNA (PMID 23557933)
- [Plant Extracts co-treated with Resveratrol] results in decreased expression of CLRN1 mRNA (PMID 23557933)
- [Plant Extracts co-treated with Resveratrol] results in decreased expression of CLRN3 mRNA (PMID 23557933)
- [Plant Extracts co-treated with Resveratrol] results in increased expression of CLTC mRNA (PMID 23557933)
- [Plant Extracts co-treated with Resveratrol] results in decreased expression of CLUL1 mRNA (PMID 23557933)
- [Plant Extracts co-treated with Resveratrol] results in increased expression of CMTR1 mRNA (PMID 23557933)
- [Plant Extracts co-treated with Resveratrol] results in decreased expression of CNBD2 mRNA (PMID 23557933)
- [Plant Extracts co-treated with Resveratrol] results in decreased expression of CNDP1 mRNA (PMID 23557933)
- [Plant Extracts co-treated with Resveratrol] results in increased expression of CNDP2 mRNA (PMID 23557933)
- [Plant Extracts co-treated with Resveratrol] results in decreased expression of CNFN mRNA (PMID 23557933)
- [Plant Extracts co-treated with Resveratrol] results in decreased expression of CNIH2 mRNA (PMID 23557933)
- [Plant Extracts co-treated with Resveratrol] results in decreased expression of CNIH3 mRNA (PMID 23557933)
- [Plant Extracts co-treated with Resveratrol] results in decreased expression of CNN1 mRNA (PMID 23557933)
- [Plant Extracts co-treated with Resveratrol] results in increased expression of CNOT10 mRNA (PMID 23557933)
- [Plant Extracts co-treated with Resveratrol] results in increased expression of CNOT6 mRNA (PMID 23557933)
- [Plant Extracts co-treated with Resveratrol] results in increased expression of CNST mRNA (PMID 23557933)
- [Plant Extracts co-treated with Resveratrol] results in decreased expression of CNTD1 mRNA (PMID 23557933)
- [Plant Extracts co-treated with Resveratrol] results in increased expression of CNTLN mRNA (PMID 23557933)
- [Plant Extracts co-treated with Resveratrol] results in decreased expression of CNTN1 mRNA (PMID 23557933)
- [Plant Extracts co-treated with Resveratrol] results in decreased expression of CNTN5 mRNA (PMID 23557933)
- [Plant Extracts co-treated with Resveratrol] results in increased expression of CNTRL mRNA (PMID 23557933)
- [Plant Extracts co-treated with Resveratrol] results in increased expression of COA6 mRNA (PMID 23557933)
- [Plant Extracts co-treated with Resveratrol] results in increased expression of COA7 mRNA (PMID 23557933)
- [Plant Extracts co-treated with Resveratrol] results in decreased expression of COBL mRNA (PMID 23557933)
- [Plant Extracts co-treated with Resveratrol] results in increased expression of COG2 mRNA (PMID 23557933)
- [Plant Extracts co-treated with Resveratrol] results in increased expression of COG3 mRNA (PMID 23557933)
- [Plant Extracts co-treated with Resveratrol] results in increased expression of COG4 mRNA (PMID 23557933)
- [Plant Extracts co-treated with Resveratrol] results in increased expression of COG6 mRNA (PMID 23557933)
- [Plant Extracts co-treated with Resveratrol] results in increased expression of COG7 mRNA (PMID 23557933)
- [Plant Extracts co-treated with Resveratrol] results in decreased expression of COL10A1 mRNA (PMID 23557933)
- [Plant Extracts co-treated with Resveratrol] results in decreased expression of COL12A1 mRNA (PMID 23557933)
- [Plant Extracts results in increased abundance of Cannabinoids] inhibits the reaction [TNF protein results in decreased expression of COL14A1 mRNA] (PMID 31250491)
- [Plant Extracts co-treated with Resveratrol] results in decreased expression of COL15A1 mRNA (PMID 23557933)
- [Plant Extracts co-treated with Resveratrol] results in decreased expression of COL17A1 mRNA (PMID 23557933)
- [Plant Extracts co-treated with Resveratrol] results in decreased expression of COL18A1 mRNA (PMID 23557933)
- [Plant Extracts co-treated with Resveratrol] results in decreased expression of COL1A1 mRNA (PMID 23557933)
- [Plant Extracts co-treated with Resveratrol] results in decreased expression of COL1A2 mRNA (PMID 23557933)
- [Plant Extracts co-treated with Resveratrol] results in decreased expression of COL26A1 mRNA (PMID 23557933)
- [Plant Extracts co-treated with Resveratrol] results in decreased expression of COL27A1 mRNA (PMID 23557933)
- [Plant Extracts co-treated with Resveratrol] results in decreased expression of COL2A1 mRNA (PMID 23557933)
- [Plant Extracts results in increased abundance of Cannabinoids] inhibits the reaction [TNF protein results in increased expression of COL4A1 mRNA] (PMID 31250491)
- [Plant Extracts results in increased abundance of Cannabinoids] inhibits the reaction [TNF protein results in decreased expression of COL4A3 mRNA] (PMID 31250491)
- [Plant Extracts co-treated with Resveratrol] results in decreased expression of COL4A4 mRNA (PMID 23557933)
- [Plant Extracts co-treated with Resveratrol] results in decreased expression of COL4A6 mRNA (PMID 23557933)
- [Plant Extracts co-treated with Resveratrol] results in decreased expression of COL5A3 mRNA (PMID 23557933)
- [Plant Extracts co-treated with Resveratrol] results in decreased expression of COL6A6 mRNA (PMID 23557933)
- [Plant Extracts co-treated with Resveratrol] results in decreased expression of COL7A1 mRNA (PMID 23557933)
- [Plant Extracts co-treated with Resveratrol] results in decreased expression of COL8A1 mRNA (PMID 23557933)
- [Plant Extracts co-treated with Resveratrol] results in decreased expression of COL9A3 mRNA (PMID 23557933)
- [Plant Extracts co-treated with Resveratrol] results in decreased expression of COLEC11 mRNA (PMID 23557933)
- [Plant Extracts co-treated with Resveratrol] results in increased expression of COMMD10 mRNA (PMID 23557933)
- [Plant Extracts co-treated with Resveratrol] results in increased expression of COMMD3 mRNA (PMID 23557933)
- [Plant Extracts co-treated with Resveratrol] results in increased expression of COPB1 mRNA (PMID 23557933)
- [Plant Extracts co-treated with Resveratrol] results in increased expression of COPB2 mRNA (PMID 23557933)
- [Plant Extracts co-treated with Resveratrol] results in decreased expression of COPE mRNA (PMID 23557933)
- [Plant Extracts co-treated with Resveratrol] results in increased expression of COPS2 mRNA (PMID 23557933)
- [Plant Extracts co-treated with Resveratrol] results in increased expression of COPS5 mRNA (PMID 23557933)
- [Plant Extracts co-treated with Resveratrol] results in increased expression of COQ2 mRNA (PMID 23557933)
- [Plant Extracts co-treated with Resveratrol] results in increased expression of COQ7 mRNA (PMID 23557933)
- [Plant Extracts co-treated with Resveratrol] results in increased expression of COQ8A mRNA (PMID 23557933)
- [Plant Extracts co-treated with Resveratrol] results in increased expression of CORO1A mRNA (PMID 23557933)
- [Plant Extracts co-treated with Aflatoxin B1 co-treated with aflatoxin B2 co-treated with aflatoxin G1 co-treated with aflatoxin G2] results in decreased expression of COX1 mRNA (PMID 31904472)
- [Plant Extracts co-treated with beauvericin co-treated with enniatins] results in decreased expression of COX1 mRNA (PMID 34015425)
- [Plant Extracts co-treated with beauvericin] results in decreased expression of COX1 mRNA (PMID 34015425)
- [Plant Extracts co-treated with enniatins] results in decreased expression of COX1 mRNA (PMID 31904472)
- [Plant Extracts co-treated with ochratoxin A co-treated with Zearalenone co-treated with beauvericin] results in decreased expression of COX1 mRNA (PMID 34015425)
- [Plant Extracts co-treated with ochratoxin A co-treated with Zearalenone] results in decreased expression of COX1 mRNA (PMID 34015425)
- [Plant Extracts co-treated with ochratoxin A] results in decreased expression of COX1 mRNA (PMID 34015425)
- [Plant Extracts co-treated with Zearalenone] results in decreased expression of COX1 mRNA (PMID 34015425)
- [Plant Extracts co-treated with Resveratrol] results in increased expression of COX15 mRNA (PMID 23557933)
- [Plant Extracts co-treated with Resveratrol] results in increased expression of COX19 mRNA (PMID 23557933)
- [Plant Extracts co-treated with Aflatoxin B1 co-treated with aflatoxin B2 co-treated with aflatoxin G1 co-treated with aflatoxin G2] results in increased expression of COX3 mRNA (PMID 31904472)
- [Plant Extracts co-treated with beauvericin co-treated with enniatins] results in decreased expression of COX3 mRNA (PMID 34015425)
- [Plant Extracts co-treated with beauvericin] results in decreased expression of COX3 mRNA (PMID 34015425)
- [Plant Extracts co-treated with ochratoxin A co-treated with Zearalenone co-treated with beauvericin] results in decreased expression of COX3 mRNA (PMID 34015425)
- [Plant Extracts co-treated with ochratoxin A co-treated with Zearalenone] results in decreased expression of COX3 mRNA (PMID 34015425)
- [Plant Extracts co-treated with ochratoxin A] results in decreased expression of COX3 mRNA (PMID 34015425)
- [Plant Extracts co-treated with Zearalenone] results in decreased expression of COX3 mRNA (PMID 34015425)
- [Plant Extracts co-treated with Resveratrol] results in increased expression of COX6C mRNA (PMID 23557933)
- [Plant Extracts co-treated with Resveratrol] results in increased expression of COX7B mRNA (PMID 23557933)
- [Plant Extracts co-treated with Resveratrol] results in increased expression of COX7C mRNA (PMID 23557933)
- [Plant Extracts co-treated with Resveratrol] results in decreased expression of COX8C mRNA (PMID 23557933)
- [Plant Extracts co-treated with Resveratrol] results in decreased expression of COXFA4L2 mRNA (PMID 23557933)
- [Plant Extracts co-treated with Resveratrol] results in decreased expression of CPA5 mRNA (PMID 23557933)
- [Plant Extracts co-treated with Resveratrol] results in increased expression of CPD mRNA (PMID 23557933)
- [Plant Extracts co-treated with Resveratrol] results in decreased expression of CPLX1 mRNA (PMID 23557933)
- [Plant Extracts co-treated with Resveratrol] results in decreased expression of CPLX2 mRNA (PMID 23557933)
- [Plant Extracts co-treated with Resveratrol] results in decreased expression of CPLX3 mRNA (PMID 23557933)
- [Plant Extracts co-treated with Resveratrol] results in decreased expression of CPN1 mRNA (PMID 23557933)
- [Plant Extracts co-treated with Resveratrol] results in decreased expression of CPNE5 mRNA (PMID 23557933)
- [Plant Extracts co-treated with Resveratrol] results in decreased expression of CPNE7 mRNA (PMID 23557933)
- [Plant Extracts co-treated with Resveratrol] results in increased expression of CPNE8 mRNA (PMID 23557933)
- [Plant Extracts co-treated with Resveratrol] results in decreased expression of CPO mRNA (PMID 23557933)
- [Plant Extracts co-treated with Resveratrol] results in increased expression of CPPED1 mRNA (PMID 23557933)
- [Plant Extracts co-treated with Resveratrol] results in decreased expression of CPS1-IT1 mRNA (PMID 23557933)
- [Plant Extracts co-treated with Resveratrol] results in decreased expression of CPSF7 mRNA (PMID 23557933)
- [Plant Extracts co-treated with Resveratrol] results in decreased expression of CPT1C mRNA (PMID 23557933)
- [Plant Extracts co-treated with Resveratrol] results in decreased expression of CPTP mRNA (PMID 23557933)
- [Plant Extracts co-treated with Resveratrol] results in decreased expression of CRACR2B mRNA (PMID 23557933)
- [Plant Extracts co-treated with Resveratrol] results in decreased expression of CRB2 mRNA (PMID 23557933)
- [Plant Extracts co-treated with Resveratrol] results in increased expression of CRCP mRNA (PMID 23557933)
- [Plant Extracts co-treated with Resveratrol] results in decreased expression of CREB3L3 mRNA (PMID 23557933)
- [Plant Extracts co-treated with Resveratrol] results in decreased expression of CRHR1 mRNA (PMID 23557933)
- [Plant Extracts co-treated with Resveratrol] results in decreased expression of CRHR2 mRNA (PMID 23557933)
- [Plant Extracts co-treated with Resveratrol] results in decreased expression of CRLF1 mRNA (PMID 23557933)
- [Plant Extracts co-treated with Resveratrol] results in increased expression of CRNKL1 mRNA (PMID 23557933)
- [Plant Extracts co-treated with Resveratrol] results in decreased expression of CRNN mRNA (PMID 23557933)
- [Plant Extracts co-treated with Resveratrol] results in increased expression of CROT mRNA (PMID 23557933)
- IL1A gene SNP affects the reaction [Plant Extracts results in decreased expression of CRP protein] (PMID 17884346)
- IL1B gene SNP affects the reaction [Plant Extracts results in decreased expression of CRP protein] (PMID 17884346)
- [Plant Extracts co-treated with Resveratrol] results in decreased expression of CRTAC1 mRNA (PMID 23557933)
- [Plant Extracts co-treated with Resveratrol] results in decreased expression of CRTC2 mRNA (PMID 23557933)
- [Plant Extracts co-treated with Resveratrol] results in decreased expression of CRTC3 mRNA (PMID 23557933)
- [Plant Extracts co-treated with Resveratrol] results in decreased expression of CRX mRNA (PMID 23557933)
- [Plant Extracts co-treated with Resveratrol] results in increased expression of CRX mRNA (PMID 23557933)
- [Plant Extracts co-treated with Resveratrol] results in increased expression of CRY1 mRNA (PMID 23557933)
- [Plant Extracts co-treated with Resveratrol] results in decreased expression of CRYAA mRNA (PMID 23557933)
- [Plant Extracts co-treated with Resveratrol] results in decreased expression of CRYBA2 mRNA (PMID 23557933)
- [Plant Extracts co-treated with Resveratrol] results in decreased expression of CRYBB2 mRNA (PMID 23557933)
- [Plant Extracts co-treated with Resveratrol] results in increased expression of CRYBG1 mRNA (PMID 23557933)
- [Plant Extracts co-treated with Resveratrol] results in increased expression of CRYBG3 mRNA (PMID 23557933)
- [Plant Extracts co-treated with Resveratrol] results in decreased expression of CRYGA mRNA (PMID 23557933)
- [Plant Extracts co-treated with Resveratrol] results in decreased expression of CRYGC mRNA (PMID 23557933)
- [Plant Extracts co-treated with Resveratrol] results in decreased expression of CRYGN mRNA (PMID 23557933)
- [Plant Extracts co-treated with Resveratrol] results in decreased expression of CSAG1 mRNA (PMID 23557933)
- [Plant Extracts co-treated with Resveratrol] results in decreased expression of CSAG2 mRNA (PMID 23557933)
- [Plant Extracts co-treated with Resveratrol] results in decreased expression of CSDC2 mRNA (PMID 23557933)
- [Plant Extracts co-treated with Resveratrol] results in increased expression of CSDE1 mRNA (PMID 23557933)
- [Plant Extracts results in increased abundance of Cannabinoids] inhibits the reaction [TNF protein results in increased expression of CSF1 mRNA] (PMID 31250491)
- Plant Extracts affects the reaction [Lipopolysaccharides affects the expression of CSF2 mRNA] (PMID 28070326)
- [Plant Extracts results in increased abundance of Cannabinoids] inhibits the reaction [TNF protein results in increased expression of CSF2 mRNA] (PMID 31250491)
- [Plant Extracts results in increased abundance of Cannabinoids] inhibits the reaction [TNF protein results in increased expression of CSF3 mRNA] (PMID 31250491)
- [Plant Extracts co-treated with Resveratrol] results in increased expression of CSGALNACT1 mRNA (PMID 23557933)
- [Plant Extracts co-treated with Resveratrol] results in decreased expression of CSH2 mRNA (PMID 23557933)
- [Plant Extracts co-treated with Resveratrol] results in decreased expression of CSHL1 mRNA (PMID 23557933)
- [Plant Extracts co-treated with Resveratrol] results in increased expression of CSNK1A1 mRNA (PMID 23557933)
- [Plant Extracts co-treated with Resveratrol] results in decreased expression of CSNK1A1P1 mRNA (PMID 23557933)
- [Plant Extracts co-treated with Resveratrol] results in increased expression of CSNK1G2 mRNA (PMID 23557933)
- [Plant Extracts co-treated with Resveratrol] results in decreased expression of CSNK1G2-AS1 mRNA (PMID 23557933)
- [Plant Extracts co-treated with Resveratrol] results in increased expression of CSNK1G3 mRNA (PMID 23557933)
- [Plant Extracts co-treated with Resveratrol] results in decreased expression of CSPG5 mRNA (PMID 23557933)
- [Plant Extracts co-treated with Resveratrol] results in decreased expression of CSRP2 mRNA (PMID 23557933)
- [Plant Extracts co-treated with Resveratrol] results in increased expression of CSTF2 mRNA (PMID 23557933)
- [Plant Extracts co-treated with Resveratrol] results in decreased expression of CT47B1 mRNA (PMID 23557933)
- [Plant Extracts co-treated with Resveratrol] results in decreased expression of CT55 mRNA (PMID 23557933)
- [Plant Extracts co-treated with Resveratrol] results in decreased expression of CTAG1A mRNA (PMID 23557933)
- [Plant Extracts co-treated with Resveratrol] results in decreased expression of CTAGE7P mRNA (PMID 23557933)
- [Plant Extracts co-treated with Resveratrol] results in increased expression of CTBS mRNA (PMID 23557933)
- [Plant Extracts co-treated with Resveratrol] results in increased expression of CTCF mRNA (PMID 23557933)
- [Plant Extracts co-treated with Resveratrol] results in increased expression of CTNNA1 mRNA (PMID 23557933)
- [Plant Extracts co-treated with Resveratrol] results in increased expression of CTNNBL1 mRNA (PMID 23557933)
- [Plant Extracts co-treated with Resveratrol] results in increased expression of CTNND1 mRNA (PMID 23557933)
- [Plant Extracts co-treated with Resveratrol] results in increased expression of CTPS1 mRNA (PMID 23557933)
- [Plant Extracts co-treated with Resveratrol] results in increased expression of CTPS2 mRNA (PMID 23557933)
- [Plant Extracts co-treated with Resveratrol] results in increased expression of CTR9 mRNA (PMID 23557933)
- [Plant Extracts co-treated with Resveratrol] results in decreased expression of CTRB1 mRNA (PMID 23557933)
- [Plant Extracts co-treated with Resveratrol] results in decreased expression of CTRB2 mRNA (PMID 23557933)
- [Plant Extracts co-treated with Resveratrol] results in decreased expression of CTSW mRNA (PMID 23557933)
- [Plant Extracts co-treated with Resveratrol] results in decreased expression of CTTNBP2 mRNA (PMID 23557933)
- [Plant Extracts co-treated with Resveratrol] results in increased expression of CUL1 mRNA (PMID 23557933)
- [Plant Extracts co-treated with Resveratrol] results in increased expression of CUL3 mRNA (PMID 23557933)
- [Plant Extracts co-treated with Resveratrol] results in increased expression of CUL4A mRNA (PMID 23557933)
